Disease: Myosclerosis
KEGG disease H01338
Category: Nervous system disease; Musculoskeletal disease

Myosclerosis is an autosomal recessive disorder caused by nonsense mutation of COL6A2. This disease is one of the collagen VI myopathies, characterized by difficulty in walking in early childhood, toe walking, and progressive contractures of calf muscles. In the early 30s the muscles are slender with a firm woody consistency and associated with contractures that restrict range of motion of many joints.

[Genes]
COL6A2 (collagen type VI alpha 2 chain)

[Pathways]
PI3K-Akt signaling pathway (hsa04151)
Integrin signaling (hsa04518)
Focal adhesion (hsa04510)
ECM-receptor interaction (hsa04512)

[Networks]
Integrin signaling (nt06548)

[Parent group]
Collagen VI myopathy
Congenital muscular dystrophies (CMD/MDC)

[Classification]
Human diseases in ICD-11 classification > 08 Diseases of the nervous system > Diseases of neuromuscular junction or muscle > Primary disorders of muscles > 8C72  Congenital myopathies
Pathway-based classification of diseases > Cellular processes > nt06548  Integrin signaling

[Cross-references]
ICD-11: 8C72.0Y
MeSH: C564968
OMIM: 255600

[References]
Merlini L et al. Autosomal recessive myosclerosis myopathy is a collagen VI disorder. Neurology 71:1245-53 (2008) doi:10.1212/01.wnl.0000327611.01687.5e
